Receptor: Art1
Organism: Mus musculus
Protein name: GPI-linked NAD(P)(+)--arginine ADP-ribosyltransferase 1

Ligands in cell-cell communication lists:
- Pdgfb (Platelet-derived growth factor subunit B): listed by Baccin 2020, Cain 2020, LIANA mouse consensus, Skelly 2018; GrowthFactor; ecm ligand; curators' verdict: not expressed; PMID 11498506
- A0A0R4IZW4: listed by OmniPath ligrecextra; PMID 11498506